glnL regulon
Bacillus subtilis subsp. subtilis str. 168, Abasy Atlas

Regulator gene: BSU02450, two-component response regulator [GlnJ] for glutamine utilisation

Activated targets (2):
- glsA1 (BSU02430), glutaminase: weak evidence
- glnT (BSU02420), sodium/glutamine symporter GlnT: weak evidence
